ZNF565 protein (gene ZNF565, UniProt A6QNV5, BMDBP01685)

Organism: Bos taurus
Type: enzyme
General function: Involved in nucleic acid binding

Associated metabolites
trans-Aconitic acid; Zinc